mithramycin biosynthesis

Source: MetaCyc pathway diagram

Identifier: PWY-7045

Processes:
1. polyketide synthase + acetyl-CoA + 9 H+ + 9 malonyl-CoA => coenzyme A + 9 CO2 + 3,5,7,9,11,13,15,17,19-nonaoxoicosanoyl-[PKS-acp]
   catalysed by: mithramycin polyketide synthase (MtmS, MtmK, MtmP)
2. 3,5,7,9,11,13,15,17,19-nonaoxoicosanoyl-[PKS-acp] => 6-[5-hydroxy-3-oxo-2-(3,5,7-trioxooctanoyl)phenyl]-3,5-dioxohexanoyl-[PKS-acp] + H2O
   catalysed by: MtmQ
3. 6-[5-hydroxy-3-oxo-2-(3,5,7-trioxooctanoyl)phenyl]-3,5-dioxohexanoyl-[PKS-acp] => 2-[4,5,7,10-tetrahydroxy-3-(3-oxobutanoyl)anthracen-2-yl]acetyl-[PKS-acp] + 2 H2O
   catalysed by: MtmY
4. 2-[4,5,7,10-tetrahydroxy-3-(3-oxobutanoyl)anthracen-2-yl]acetyl-[PKS-acp] + O2 => H2O + 2-oxo-2-[4,5,7,10-tetrahydroxy-3-(3-oxobutanoyl)anthracen-2-yl]acetyl-[PKS-acp]
   catalysed by: MtMOI
5. 2-oxo-2-[4,5,7,10-tetrahydroxy-3-(3-oxobutanoyl)anthracen-2-yl]acetyl-[PKS-acp] + H+ + NADPH => (2S)-2-hydroxy-2-[4,5,7,10-tetrahydroxy-3-(3-oxobutanoyl)anthracen-2-yl]acetyl-[PKS-acp] + NADP+
   catalysed by: MtmTII
6. (2S)-2-hydroxy-2-[4,5,7,10-tetrahydroxy-3-(3-oxobutanoyl)anthracen-2-yl]acetyl-[PKS-acp] => (4S)-2-acetyl-3,4,8,10,11,12-hexahydroxy-1,4-dihydrotetracen-1-one + polyketide synthase + H+
7. (4S)-2-acetyl-3,4,8,10,11,12-hexahydroxy-1,4-dihydrotetracen-1-one + 2 NADPH + O2 + 3 H+ => 4-demethylpremithracinone + H2O + 2 NADP+
   catalysed by: MtmOII
8. 4-demethylpremithracinone + SAM => SAH + premithracinone + H+
   catalysed by: demethylpremithracinone o-methyltransferase
9. dTDP-α-D-olivose + premithracinone => dTDP + premithramycin A1 + H+
   catalysed by: MtmGIV
10. dTDP-β-D-oliose + premithramycin A1 => H+ + premithramycin A2 + dTDP
   catalysed by: MtmGIII
11. dTDP-D-mycarose + premithramycin A2 => H+ + 9-demethylpremithramycin A3 + dTDP
   catalysed by: MtmGIV
12. 9-demethylpremithramycin A3 + SAM => H+ + SAH + premithramycin A3
   catalysed by: premithramycin A3 methyltransferase
13. dTDP-α-D-olivose + premithramycin A3 => H+ + 3A-deolivosylpremithramycin B + dTDP
   catalysed by: MtmGI
14. 3A-deolivosylpremithramycin B + dTDP-α-D-olivose => H+ + premithramycin B + dTDP
   catalysed by: MtmGII
15. NADPH + premithramycin B + H+ + O2 => H2O + premithramycin B lactone + NADP+
   catalysed by: MtmOIV
16. H2O + premithramycin B lactone => mithramycin DK + CO2
17. NADPH + mithramycin DK + H+ => NADP+ + mithramycin
   catalysed by: MtmW
